Biosynthesis of various antibiotics in Corynebacterium striatum
Subsystem of iCstr1054FB23 (BioModels MODEL2304270001), a genome-scale metabolic model of Corynebacterium striatum. It holds 1 reaction and 1 gene.

1. Serine O-acetyltransferase, EC 2.3.1.30
   Acetyl-CoA + L-Serine <=> O-Acetyl-L-serine + CoA  (default)
   Genes: I6I11_06540
   Rhea 24560, 24561; KEGG R00586; MetaNetX MNXR104275